Pathway figure: Toll-like receptor (TLR) signaling
Paper: Toll-like receptors in cerebral ischemic inflammatory injury. Yan-Chun Wang, et al. J Neuroinflammation. 2011;8:134-134. PMC3198933, F1
Text mining of the figure suggests these Homo sapiens genes: TLR5, TLR8, TLR7, TLR9, TLR1, TLR2, TLR3, TLR4, TLR6, MAL, MYD88, TBK1, TRAF6, IRF3, IRF5, TNF
Text mining of the figure suggests these Mus musculus genes: Tlr5, Tlr8, Tlr7, Tlr9, Tlr1, Tlr2, Tlr3, Tlr4, Tlr6, Tlr11, Mal, Myd88, Tbk1, Traf6, Irf3, Irf5, Tnf

Caption: Toll-like receptor (TLR) signaling. TLRs are transmembrane proteins with a large extra-cellular domain containing a cytoplasmic Toll/IL-1 receptor (TIR) domain. All TLR family members, except TLR3, signal through the myeloid differentiation primary-response gene 88 (MyD88) to recruit downstream interleukin (IL)-1 receptor-associated kinases (IRAKs) and tumor necrosis factor (TNF)-receptor associated factor 6 (TRAF6). In TLR2 and TLR4 signaling, MyD88 adaptor-like protein (MAL) is required for recruiting MyD88 to their receptors, whereas in others such as TLR5, TLR7, TLR9, and TLR11, MAL is not required. TLR1 and TLR2 or TLR2 and TLR6 form heterodimers that signal through MAL/MyD88. TLR3 signals through the adaptor TIR-domain-containing adaptor protein inducing interferon (IFN)-β-mediated transcription-factor (Trif), which recruits and activates TNF receptor-associated factor-family member-associated NF-κB activator-binding kinase 1 (TBK1). In addition to the MAL/MyD88-dependent pathway, TLR4 can also signal through a MyD88-independent pathway that activates TBK1 via a Trif-related adaptor molecule (TRAM)-Trif-dependent mechanism. TLR5, TLR7/8, TLR9, and TLR11 use only MyD88 as its signaling adaptor. These kinases ultimately activate transcription factors such as nuclear factor-κB (NF-κB) and IFN regulatory factors (IRFs), which result in production of various cytokines such as TNF, IL, and IFNs.
